Compound: Thermozeaxanthin-15
KEGG compound C15957

Properties
* Formula: C61H94O8
* Exact mass: 954.6949
* Mol weight: 955.39

Classification
* Lipids > PR  Prenol lipids > PR01 Isoprenoids > PR0107 C40 isoprenoids (tetraterpenes)

Cross-references
* PubChem: 47205270
* ChEBI: 80206
* LIPIDMAPS: LMPR01070108
* J-GLOBAL: J1.799.729G
